7,8-dihydroneopterin triphosphate biosynthesis in Bacillus velezensis (strain DSM 23117 / BGSC 10A6 / LMG 26770 / FZB42) (Bacillus amyloliquefaciens subsp. plantarum)

Class: Cofactor biosynthesis

Sub-pathway: 7,8-dihydroneopterin triphosphate from GTP
Step 1 of 1: GTP cyclohydrolase 1, gene folE (RBAM_020940), UniProt A7Z630, EC 3.5.4.16
  GTP + H2O = 7,8-dihydroneopterin 3'-triphosphate + formate + H(+) [RHEA:17473]
  Evidence for the pathway: by sequence model
